Pathway figure: Plant soluble sugar accumulation metabolism and signaling transduction mechanism based on DGE and KEGG metabolic pathway
Paper: Effects of chilling stress on the accumulation of soluble sugars and their key enzymes in Jatropha curcas seedlings. Haibo Wang, et al. Physiol Mol Biol Plants. 2018 Sep;24(5):857-865. PMC6103934, F3

Caption: Reconstruction of plant soluble sugar accumulation metabolism and signaling transduction mechanism based on DGE and KEGG metabolic pathway. Note 6-P-Glc: Glucose-6-phosphate; 1-P-Glc: Glucose-1-phosphate; 6-P-Fru: Fructose-6-phosphate; 1,6-2P-Fru: Fructose-1, 6-diphosphate; 6-P-Sucrose: Sucrose-6-phosphate; 6-P-Trehalose: Trehalose-6-phosphate; 1-P-Inositol: Inositol-1-phosphate; RuBP: Ribulose-1,5-disphosphate; 5-P-Xyl: Xylulose 5-phosphate; PGA: Glycerate-3-phosphate; DPGA: Glyceric acid-1,3-diphosphate; PGAld: Glyceraldehyde-3-phosphate; UDP-Gal: Uridine diphosphate galactose; UDP-Gluate: Uridine diphosphate glucuronic acid; UDP-Glc: Uridine diphosphate glucose; ADP-Glc: Adenosine diphosphate glucose; 2-DG: 2-Deoxy-glucose; PEP: Phosphoenolpyruvic acid; 6-DG: 6-Deoxy-glucose; 3-O-MG: 3-O-Methyl-Glucose; 6-P-Man: Mannose-6-phosphate; 6-P-2-DG: 2-Deoxy-glucose-6-Phosphate; ATB2/rolC: Agrobacterium transcription factors ATB2/rolC; CAB: Chlorophyll a/b binding protein; PC: Plastocyanin; NDP-Glc: Nucleoside diphosphate glucose; ABA: Abscisic acid; ROS: Reactive oxygen species; AOX: Antioxidants; ETH: Ethylene; ASC: Ascorbic acid; PHC: Phenolic compound; GSH: Glutathione; SP: Starch phosphorylase(2.4.1.1); α-AMS: α-amylase(3.2.1.1); β-AMS: β-amylase(3.2.1.2); SSS: Soluble starch synthase(2.4.1.27); SBE: Starch branching enzyme(2.4.1.18); DBE: Starch debranching enzyme(3.2.1.33); α-GSase: α-glucosidase(3.2.1.20); AGPase: ADPG pyrophosphorylase(2.7.7.27); UGPase: UDPG pyrophosphorylase(2.7.7.9); UGPDH: UDPG 6-dehydrogenase(1.1.1.22); UGPEase: UDPG-4-epimerase(5.1.3.6); PGM: Phosphoglucomutase(5.4.2.2); FBPP: Fructose-1,6-biophosphate phosphatase(3.1.3.11); PHI: Phosphohexose isomerase(5.3.1.9); ALD: Aldolase(4.1.2.13); Rubisco: Ribulose 1,5-bisphosphate carboxylase oxygenase(4.1.1.39); SPS: Sucrose phosphate synthase(2.4.1.14); SS: Sucrose synthase(2.4.1.13); SPP: Sucrose phosphate monophosphatase(3.1.3.24); SNAI: Soluble neutral alkaline sucrase/invertase(3.2.1.26); SAI: Soluble acid sucrase/invertase(3.2.1.26); CWI: Cell wall bound sucrase/invertase(3.2.1.26); HK: Hexokinase(2.7.1.1); GK: Glucokinase(2.7.1.2); FK: Fructokinase(2.7.1.4); TPS: Trehalose-6-phosphate synthase(2.4.1.15); TPP: Trehalose phosphate phosphatase(3.1.3.12); MIPS: L-myo-inositol 1-phosphate synthase(5.5.1.4); IP: myo inositol monophosphatase(3.1.3.25); GS: Galactinol synthase(2.4.1.123); RS: Raffinose synthase(2.4.1.82); STS: Stachyose synthase(2.4.1.67); VS: Verbascose synthase(2.4.1.162); NR: Nitrate reductase(1.6.6.1); HMGR: 3-Hydroxy-3-methylglutaryl-coenzyme A reductase(1.1.1.34); TPT: Triose/phosphate transporter; GPT: 6-P-Glucose/phosphate transporter; PPT: Phosphoenolpyruvic acid/phosphate transporter; XPT: 5-P- Xylulose/phosphate transporter; SUT1: Sucrose transporter 1; SUT2: Sucrose transporter 2; SUT4: Sucrose transporter 4; HXT: Hexose transporter; GLUT: Glucose transporter; SnRK1: Sucrose non-fermenting 1 related protein kinase
